Caption: Potential module of the UV-B signaling pathway for regulating nitrate reallocation from hypocotyls to leaves and roots. UV-B signaling is initiated by inducing gene expression of ACSs and ACOs in shoots, which results in ethylene/ACC biosynthesis in shoots and thus promotes ethylene/ACC movement from shoots to roots. Ethylene activates the ERFs-NRT1.8 signaling module in both shoots and roots via EIN2- and EIN3-dependent manners and thus promotes nitrate reallocation from hypocotyls to leaves and roots.
Paper: Ethylene Acts as a Local and Systemic Signal to Mediate UV-B-Induced Nitrate Reallocation to Arabidopsis Leaves and Roots via Regulating the ERFs-NRT1.8 Signaling Module. Xiao-Ting Wang, et al. Int J Mol Sci. 2022 Aug;23(16):9068. PMC9408821, F6
Pathway figure: Ethylene Acts as a Local and Systemic Signal to Mediate UV-B-Induced Nitrate Reallocation to Arabidopsis Leaves and Roots via Regulating the ERFs-NRT1.8 Signaling Module
